Vitamin A Metabolism in an unnamed organism
Subsystem of Jerby2010_Liver_Metabolism (BioModels MODEL1009150002), a genome-scale metabolic model of an unnamed organism. It holds 11 reactions and 15 genes.

- 13-cis-retinoate + UDP-D-glucuronate → 13-cis-retinoyl glucuronide + UDP in the endoplasmic_reticulum. UDP-glucuronosyltransferase 1-10 precursor, microsomal (13-cis), encoded by (54576.1) or (54575.1).
- beta-Carotene + O2 → 2 Retinal in the cytoplasm. beta-Carotene dioxygenase (EC 1.13.11.63, 1.14.99.36), encoded by 53630.1.
- NAD+ + Retinol ⇌ H+ + NADH + Retinal in the cytoplasm. retinol dehydrogenase (all-trans) (EC 1.1.1.1, 1.1.1.105), encoded by (8608.1) or (5959.1).
- NADP+ + Retinol ⇌ H+ + NADPH + Retinal in the cytoplasm. retinol dehydrogenase (all-trans,NADPH) (EC 1.1.1.-, 1.1.1.300), encoded by (157506.1) or (112724.1) or (145226.1) or (51109.1) or (195814.1) or (57665.1) or (50700.1).
- H2O + NAD+ + Retinal ⇌ 2 H+ + NADH + Retinoate in the cytoplasm. retinal dehydrogenase (EC 1.2.1.36), no gene assigned.
- Retinoate ⇌ 13-cis-retinoate in the cytoplasm. 13-cis-retinoic acid isomerase, encoded by (2944.1) or (2944.2).
- H2O + NADP+ + Retinal ⇌ 2 H+ + NADPH + Retinoate in the cytoplasm. retinal dehydrogenase (NADPH), no gene assigned.
- Retinoate + UDP-D-glucuronate → retinoyl glucuronide + UDP in the endoplasmic_reticulum. UDP-glucuronosyltransferase 1-10 precursor, microsomal (EC 2.4.1.17), encoded by (54575.1) or (54576.1).
- H2O + fatty acid retinol → R total 2 position + H+ + Retinol in the extracellular. retinyl ester hydrolase, extracellular, no gene assigned.
- H2O + fatty acid retinol → R total 2 position + H+ + Retinol in the cytoplasm. retinyl ester hydrolase, encoded by 8228.1.
- R total 2 coenzyme A + Retinol → CoA + fatty acid retinol in the cytoplasm. retinol acyltransferase, no gene assigned.

Genes: 2944.1, 2944.2, 8228.1, 54576.1, 54575.1, 8608.1, 5959.1, 53630.1, 157506.1, 112724.1, 145226.1, 51109.1, 195814.1, 57665.1, 50700.1